FOXA1 transcription factor network
Source: NCI Pathway Interaction Database, through Pathway Commons. Organism: Homo sapiens.
Pathway Commons derived these pairs by rule from the database's reactions. Any PMIDs belong to those reactions, and may not test the pair.

Binary relations derived from the pathway's reactions:
- 17beta-hydroxy-5alpha-androstan-3-one affects AR [PMID 9073609, 9846162, 10188193, 10402478, 10910998, 11118046 and 90 more]; FOXA1 [PMID 22258452]; KLK3 [PMID 9211894, 9231780, 10344732, 10364196, 10428808, 10611280 and 105 more].
- 17beta-estradiol affects AP1B1, NDUFV3, PRDM15 [PMID 16009131]; ATP5PF [PMID 16009131, 23019147]; CCND1 [PMID 8927716, 9049186, 9094091, 9705214, 11861973, 11896290 and 69 more]; COL18A1 [PMID 16009131, 20404318]; DSCAM [PMID 16009131, 30165855]; ESR1 [PMID 8829249, 9048584, 9439733, 9783916, 9846162, 9860891 and 381 more]; FOXA1 [PMID 16087863, 19484750, 30165855, 31646340, 37657410]; NRIP1 [PMID 14699072, 15345050, 15598610, 15757668, 16009131, 16029874 and 12 more]; PISD [PMID 16009131, 19619570]; SOD1 [PMID 11756571, 12093828, 16009131]; TFF1 [PMID 8168101, 8968093, 9166778, 9391166, 10064545, 10073575 and 116 more]; XBP1 [PMID 14605097, 16009131, 20068169, 25321415, 25721606, 31614463 and 1 more].
- 9-cis-retinoic acid affects FOXA1 [PMID 12441652, 17034753]; VTN [PMID 12441652].
- AR controls expression of KLK3 [PMID 9211894, 10344732, 10364196, 10428808, 10611280, 10625666 and 78 more].
- BRCA1 controls expression of CDKN1B [PMID 16331276].
- CEBPB controls expression of SERPINA1 [PMID 2786140].
- Each of EP300, POU2F1 controls expression of CCND1 [PMID 7559524, 10201372, 10318916, 10500157, 11243864, 11410592 and 10 more].
- ESR1 controls expression of AP1B1, ATP5PF, COL18A1, DSCAM, NDUFV3, PISD, PRDM15, SOD1, XBP1 [PMID 16009131]; CCND1 [PMID 7559524, 10201372, 10318916, 10500157, 11243864, 11410592 and 16 more]; FOXA1 [PMID 16087863]; NRIP1 [PMID 15345050, 16009131]; TFF1 [PMID 10073575, 11250900, 11971969, 12466272, 14631847, 14675539 and 16 more].
- FOS controls expression of CCND1 [PMID 7559524, 8134134, 9710644, 9878062, 10201372, 10318916 and 16 more].
- FOXA1 controls expression of AP1B1, ATP5PF, COL18A1, DSCAM, NDUFV3, NRIP1, PISD, PRDM15, SOD1, XBP1 [PMID 16009131]; APOB [PMID 8441395]; C4BPB [PMID 8598458]; CCND1 [PMID 7559524, 10201372, 10318916, 10500157, 11243864, 11410592 and 10 more]; CDKN1B [PMID 16331276]; CYP2C18 [PMID 8058060]; FOXA2 [PMID 11763995]; GCG [PMID 8164696, 10049364]; INS [PMID 10049364]; KLK3 [PMID 12750453]; NKX3-1 [PMID 15987773]; SCGB1A1 [PMID 8071346, 16214823]; SERPINA1 [PMID 2786140]; SFTPA1, SFTPA2, SFTPD [PMID 16214823]; SHH [PMID 10441331, 11763995, 31840817]; TFF1 [PMID 10073575, 14631847, 14675539, 16009131, 16087863, 22056668 and 2 more]; VTN [PMID 12441652].
- FOXA2 controls expression of C4BPB [PMID 8598458]; FOXA1 [PMID 9685261]; GCG [PMID 8164696, 10049364]; SCGB1A1 [PMID 8071346, 16214823].
- FOXA3 controls expression of C4BPB [PMID 8598458].
- INS controls expression of FOXA1 [PMID 9685261].
- JUN controls expression of CCND1 [PMID 7559524, 8134134, 9710644, 9878062, 10201372, 10318916 and 20 more].
- NCOA3 controls expression of DSCAM, SOD1, XBP1 [PMID 16009131]; NRIP1 [PMID 15345050, 16009131]; TFF1 [PMID 10073575, 14631847, 14675539, 16009131, 16087863, 22056668 and 2 more].
- Each of NFIA, NFIB, NFIC controls expression of C4BPB [PMID 8598458]; CCND1 [PMID 16980581].
- NR2F2 controls expression of APOB [PMID 8441395].
- SP1 controls expression of APOB [PMID 8441395]; CCND1 [PMID 16980581].
- Found in complexes with one another: AR, FOXA1.
- Found in complexes with one another: FOS, JUN [PMID 7816143, 8628277, 9334186, 9443941, 9510247, 9732876 and 8 more].

Genes (44): AP1B1, APOB, AR, ATP5PF, BRCA1, C4BPB, CCND1, CDKN1B, CEBPB, COL18A1, CYP2C18, DSCAM, EP300, ESR1, FOS, FOXA1, FOXA2, FOXA3, GCG, INS, JUN, KLK3, NCOA3, NDUFV3, NFIA, NFIB, NFIC, NKX3-1, NR2F2, NRIP1, PISD, POU2F1, PRDM15, SCGB1A1, SERPINA1, SFTPA1, SFTPA2, SFTPD, SHH, SOD1, SP1, TFF1, VTN, XBP1
Small molecules (3): 17beta-estradiol; 17beta-hydroxy-5alpha-androstan-3-one; 9-cis-retinoic acid